Ligand: DHT (made or released through Srd5a1)
Organism: Mus musculus

Receptors in cell-cell communication lists:
Ar (Androgen receptor): listed by CellChatDB v2; DHT signalling; non-protein signaling